Relations of Homo sapiens WEE2-AS1 in Comparative Toxicogenomics Database, through Pathway Commons
Gene-to-gene relations here were derived automatically, often by joining two papers through a shared chemical. They need not mean that one gene acts on the other.

WEE2-AS1 has its expression controlled by NOG [PMID 27188386].
WEE2-AS1 is affected by 17beta-estradiol [PMID 31614463]; S-(1,2-dichlorovinyl)-L-cysteine [PMID 35811015]; benzo[a]pyrene [PMID 32234424]; dorsomorphin [PMID 27188386]; lipopolysaccharide [PMID 35811015]; silicon dioxide [PMID 34973136]; sodium arsenite [PMID 34032870]; valproic acid [PMID 26272509, 27188386].